Role of the key gene set in the signaling pathway in PI3K-AKT
Analyzing gene-based apoptotic biomarkers in insomnia using bioinformatics. Wenwen Zhu, et al. Medicine (Baltimore). 2025 Jan 17;104(3). PMC11749514, F5

(A) Role of the key gene set in the signaling pathway in PI3K-AKT. (B) Role of the key gene set in the JAK-STAT signaling pathway

Possible Homo sapiens genes, matched automatically to the figure's text: MTOR, RHEB, IRS1, RAC1, BCR, SYK, CD19, PCLO, CD37, PTEN, PDK1, RBL2, BAD, MDM2, STAM, IRF9, GFAP
